# alpha-D-glucopyranose 1-phosphate transporter (3-hydroxy-3-methylglutaryl-CoA transporter, ?, UniProt Z0Z000)

Organism: Arabidopsis thaliana

## Function
3-hydroxy-3-methylglutaryl-CoA transporter is a predicted transporter localized to the mitochondria inner membrane that is theorized to import 3-hydroxy-3-methylglutaryl-CoA into the mitochondrial matrix from the cytosol.

## Transport
Glucose 1-phosphate: Cytosol => Chloroplast; transporter in Chloroplast